nagE
Escherichia coli K-12 MG1655, RegulonDB 14.5

Location: 703944-705890, forward strand
Promoter sequences: the transcription start is the capital letter

Genes in order:
1. nagE (b0679): N-acetylglucosamine-specific PTS enzyme IIABC component

Transcription units:
- nagE, from promoter nagEp (sigma70), start -104 from nagE, sequence actcacaaaagacacgcgtttaatttgcgatacgaattaaattttcacacactctgtagcAgatgatctaacaatctgatt; activated by CRP-cyclic-AMP; repressed by NagC, CRP-cyclic-AMP; ends at a mapped terminator. Strong evidence, PMID 1766379, 1848637, 3056518, 3284790.
